Representative model of the NRF2 signaling pathway activation in spinocerebellar ataxia 3 (SCA3), based on literature evidences
Oxidative Stress in DNA Repeat Expansion Disorders: A Focus on NRF2 Signaling Involvement. Piergiorgio La Rosa, et al. Biomolecules. 2020 May;10(5):702. PMC7277112, F3

Representative model of the NRF2 signaling pathway activation in spinocerebellar ataxia 3 (SCA3), based on literature evidences. As a consequence of NRF2-mediated activation of the antioxidant response, reduction of cellular and mitochondrial ROS production is observed, thus inactivating the apoptotic pathway. In addition, NRF2 increases cellular levels of p62, which shuttles the mutant ataxin 3 aggregates to the autophagosomes, reducing their cellular concentration. At the same time, p62 interferes with the KEAP-1/NRF2 complexes, thus blocking the KEAP-1 mediated NRF2 degradation and sustaining its activity.

Possible Homo sapiens genes, matched automatically to the figure's text: GABPA, NFE2L2, GTF2H1, SQSTM1, KHDRBS1, NUP62, DCTN4, ATXN3
